Nateglinide
Rattus norvegicus, Comparative Toxicogenomics Database, MeSH D000077715

Effects on cell and tissue processes:
- Nateglinide results in decreased lipid catabolic process, in Adipocytes (PMID 11074662)
